A KEGG ortholog group

Functional classification:
- KEGG Orthology (KO) > Brite Hierarchies > Protein families: signaling and cellular processes > Transporters
- Transporters > Other transporters > Transmembrane electron carriers

The ortholog described above: decaheme-associated outer membrane protein
KEGG ortholog K28460
Symbol: pioB

Cross-references:
- COG: COG4771
- TC: 5.B.5.2.1

References:
- Jiao Y and Newman DK. The pio operon is essential for phototrophic Fe(II) oxidation in Rhodopseudomonas palustris TIE-1. J Bacteriol 189:1765-73 (2007) doi:10.1128/JB.00776-06
- Gupta D et al. Photoferrotrophs Produce a PioAB Electron Conduit for Extracellular Electron Uptake. mBio 10:e02668-19 (2019) doi:10.1128/mBio.02668-19
